Tmod1 (tropomodulin 1)
Mus musculus, PhosphoSitePlus regulatory sites

Protein type: Cell development/differentiation; Contractile; Cytoskeletal; Motility/polarity/chemotaxis
UniProt: P49813

Modified sites with a known effect (1):
- T54 phosphorylation: GLRQKDQtTKAPTGP | domain Tropomodulin | process: cytoskeletal reorganization | note: pointed-end assembly and thin filament length regulatory function | PMID 24891520
